iso-bile acids biosynthesis II

4 reactions in ModelSEED biochemistry, ordered through shared intermediates.

1. lithocholate dehydrogenase (rxn23106): NADP + Lithocholate <=> NADPH + H+ + 3-Oxo-5beta-cholanate. EC 1.1.1.-; dG'0 2.2 +/- 0.4 kcal/mol (eQuilibrator)
2. unnamed reaction (rxn42689): NADP + Isolithocholate <=> NADPH + H+ + 3-Oxo-5beta-cholanate. dG'0 2.2 +/- 0.4 kcal/mol (eQuilibrator)
3. unnamed reaction (rxn44816): NADP + Deoxycholate <=> NADPH + H+ + 12alpha-hydroxy-3-oxo-5beta-cholan-24-oate. dG'0 2.2 +/- 0.4 kcal/mol (eQuilibrator)
4. unnamed reaction (rxn48035): NADP + 3beta,12alpha-dihydroxy-5beta-cholan-24-oate <=> NADPH + H+ + 12alpha-hydroxy-3-oxo-5beta-cholan-24-oate. dG'0 2.2 +/- 0.4 kcal/mol (eQuilibrator)

Classes: Iso-bile Acid Biosynthesis; Sterol Biosynthesis; Fatty Acid and Lipid Biosynthesis